Complex: ETV6-HDAC9 complex
Species: Homo sapiens
Database: CORUM
Description: The HDAC9 gene encodes multiple protein isoforms, some of which display distinct cellular localization patterns. For example, full-length HDAC9 is localized in the nucleus, but the isoform lacking the region encoded by exon 7 is in the cytoplasm. HDAC9 interacts and co-localizes in vivo with a number of transcriptional repressors and co-repressors, including TEL and N-CoR, whose functions have been implicated in the pathogenesis of hematological malignancies. Results suggest that HDAC9 plays a role in hematopoiesis; its deregulated expression may be associated with some human cancers (PMID: 12590135).
Synonyms: HDAC9-TEL complex
Functions: histone deacetylase activity; regulation of gene expression; histone deacetylase binding
Cell line: human brain, HEK293T cells
Purification: coimmunoprecipitation; gst pull down; western blot; flag tag
Reference: PMID 12590135

Subunits (2):
- ETV6 (ETS variant transcription factor 6): Transcription factor ETV6
- HDAC9 (histone deacetylase 9): Histone deacetylase 9
